EC 3.4.17.21: Glutamate carboxypeptidase II (BRENDA) (part 8 of 8)
Reaction: release of an unsubstituted, C-terminal glutamyl residue, typically from Ac-Asp-Glu or folylpoly-gamma-glutamates

Purification:
- efficient one-step purification method yields purified recombinant enzyme; Homo sapiens, Mus musculus [Knedlik 2017]
- FLAG affinity chromatography, full-length enzyme and mutant enzymes DELTA1-42 and DELTA20-42; Homo sapiens [Meighan 2003]
- membrane fractions are prepared using mouse brain tissue samples; Mus musculus [Han 2009]
- native enzyme from LNCaP cells by conformational epitope-specific antibody-affinity chromatography in presence of Zn2+ in a native and active conformation; Homo sapiens [Liu 2006]
- partially by membrane preparation; Homo sapiens, Rattus norvegicus [Yamamoto 2004]
- purification consists of four steps, QAE-Sephadex A50 batch chromatography, chromatography on a Source 15S column, affinity chromatography using lentil lectin Sepharose, and gel filtration on a Superdex 200 column; Homo sapiens [Klusak 2009]
- recombinant enzyme from CHO cells partially by membrane preparation; Homo sapiens [Kozikowski 2004]
- recombinant His6-tagged extracellular portion of the enzyme from High5 by nickel affinity chromatography and gel filtration; Homo sapiens [Davis 2005]

Application:
- analysis (synthesis of a series of PSMA-targeted 99mTc-chelate complexes, with core ligand 2-[3-(3-benzyloxycarbonyl-1-tert-butoxycarbonyl-propyl)-ureido]pentanedioic acid di-tert-butyl ester, for imaging PSMA-expressing human prostate cancer cells, in silico docking studies using the crystal structure of PSMA, overview. The method offers a potential for use in localizing prostate cancer masses, monitoring response to therapy, detecting prostate cancer recurrence following surgery, and selecting patients for subsequent PSMAtargeted chemotherapy); Homo sapiens [Kularatne 2009a]
- diagnostics (PSMA is a biomarker for prostate cancer); Homo sapiens [Liu 2009b]
- diagnostics (PSMA is a validated molecular marker for prostate cancer); Homo sapiens [Maresca 2009]
- diagnostics (PSMA is a well-known imaging biomarker for staging and monitoring therapy, assessment of an 18F-labeled phosphoramidate peptidomimetic as a PSMA-targeted imaging agent for prostate cancer); Homo sapiens [Lapi 2009]
- diagnostics (PSMA is an established enzyme-biomarker for prostate cancer); Homo sapiens [Liu 2010]
- diagnostics (PSMA is used in cancer diagnosis); Homo sapiens [Regino 2009]
- diagnostics (PSMA overexpression in prostate cancer patients is related to a worse prognosis); Homo sapiens [Colombatti 2009]
- diagnostics (prostate-specific membrane antigen is a tumor marker); Homo sapiens [Davis 2005]
- diagnostics (the enzyme is a prostate cancer marker); Homo sapiens [Tykvart 2015]
- diagnostics (the enzyme is an important diagnostic marker of prostate cancer progression); Homo sapiens [Knedlik 2017]
- diagnostics (the enzyme, prostate-specific membrane antigen, is a good marker for prostate cancer); Homo sapiens [Zhou 2005]
- drug development (PSMA is a target for drug design); Homo sapiens [Maresca 2009]
- medicine (GCPII inhibitors are attractive candidates for clinical treatment trials in amylotrophic lateral sclerosis); Rattus norvegicus [Ghadge 2003]
- medicine (NAALADase inhibition may provide a new aproach for the treatment of both neurodegenerative disorders and peripheral neuropathies); Rattus norvegicus [Jackson 2001b]
- medicine (design of inhibitors may lead to effective neuroprotective agents, possibility to employ GCPII inhibitors in stroke therapy); Rattus norvegicus [Kozikowski 2001]
- medicine (detection of cancerous cells in prostrate or blood, target for diagnostic and therapeutic strategies in prostrate cancer, immunotherapy, antibody therapy); Homo sapiens [Gregorakis 1998, Maraj 1998]
- medicine (enzyme is recognized as a major antigen during histoplasmosis. The titer against N-acetylated alpha-linked acidic dipeptidase is significantly increased in the patient sera); Histoplasma capsulatum [Toyotome 2015]
- medicine (for establishing new strategies to treat peripheral neuropathies); Rattus norvegicus [Carozzi 2008]
- medicine (glutamate carboxypeptidase II is a therapeutic target for neurodegeneration and prostate cancer); Homo sapiens [Klusak 2009]
- medicine (glutamate carboxypeptidase II is effective in preclinical models of neurological disorders associated with excessive activation of glutamatergic systems. The study validates the use of hydroxamate-based inhibitors in the treatment of a chronic neurological disorder such as neuropathic pain); Homo sapiens [Novakova 2016b]
- medicine (glutamate carboxypeptidase II is present in human blood, and its concentration within a healthy population varies between 1.3 and 17.2 ng/ml in volunteers not diagnosed with prostate cancer); Homo sapiens [Knedlik 2014a]
- medicine (glutamate carboxypeptidase II may represent a viable therapeutic target for intervention on psychiatric disease); Homo sapiens [Guilarte 2008]
- medicine (inhibitors of NAADLADase protect against chronic glutamate-mediated motor neuron degeneration and may prove therapeutic towards amyotrophic lateral sclerosis); Rattus norvegicus [Ajit 2003]
- medicine (inhibitors of glutamate carboxypeptidase II with distinct chemical scaffolds are efficacious in several neurological models wherein excess glutamatergic transmission is presumed pathogenic. These include animal models of neuropathic pain, peripheral neuropathy, stroke, amyotrophic lateral sclerosis, multiple sclerosis, schizophrenia, epilepsy, traumatic brain injury, addiction, and cognition); Canis lupus familiaris, Mus musculus [Majer 2016]
- medicine (maternal total homocysteine concentration is affected by C1561T polymorphism, maternal GCPII C1561T variant is associated with neonatal methylmalonic acid concentration); Homo sapiens [Lopreato 2008]
- medicine (the enzyme is a putative target for the treatment of both prostate cancer and neuronal disorders associated with glutamate excitotoxicity); Homo sapiens [Knedlik 2017]
- medicine (the enzyme is a reliable in vivo marker of re-endothelialisation after percutaneous vascular intervention and that glutamate carboxypeptidase II-positron emission tomography is the first non-invasive in vivo molecular imaging technique that can demonstrate and quantify re-endothelialisation. As a further perspective, well-powered studies in patients undergoing percutaneous vascular intervention need to confirm the potential of GCPII-PET for imaging the crucial process of arterial re-endothelialisation after injuring the vessel wall); Rattus norvegicus [Endepols 2018]
- medicine (the enzyme is an important diagnostic marker of prostate cancer progression and a putative target for the treatment of both prostate cancer and neuronal disorders associated with glutamate excitotoxicity. For the development of novel therapeutics, mouse models are used. Differences in enzymatic activity and inhibition profile are small. Therefore, mouse glutamate carboxypeptidase II can approximate human glutamate carboxypeptidase II in drug development and testing. On the other hand, significant differences in glutamate carboxypeptidase II tissue expression must be taken into account when developing novel glutamate carboxypeptidase II-based anticancer and therapeutic methods, including targeted anticancer drug delivery systems, and when using mice as a model organism); Mus musculus [Knedlik 2017]
- medicine (the enzyme is an important marker in the diagnosis of prostate cancer); Homo sapiens [Meighan 2003]
- medicine (urea-based, low molecular weight ligands of glutamate carboxypeptidase II have demonstrated efficacy in various models of neurological disorders and can serve as imaging agents for prostate cancer); Homo sapiens [Barinka 2008]
- pharmacology (PSMA is a target for imaging and therapeutic applications for prostate cancer); Homo sapiens [Liu 2009b]
- pharmacology (effects of PSMA-targeted photodynamic therapy on cytoskeletal networks in prostate cancer cells); Homo sapiens [Liu 2010]
- pharmacology (enzyme inhibitors are used in therapy of neruological disorders, overview); Homo sapiens [Zhou 2005]
- pharmacology (the enzyme NAALADase is a target for drug treatment in neuropathic pain); Homo sapiens [van der Post 2005]
- pharmacology (the enzyme is a drug target in neuronal damage and prostate cancer); Homo sapiens [Mesters 2006]
- pharmacology (the enzyme is a target for specific inhibitor design in therapy of neurodegenerative disorders, overview); Homo sapiens [Thomas 2006]
- pharmacology (usage of the ectodomain of PSMA as target for a retargeted measles virus, that harbors a single-chain antibody specific for the extracellular domain of PSMA (J591) inserted as a C-terminal extension on its viral attachment protein. Live attenuated vaccine strain of measles virus has promising antitumor activity. Fully retargeted MV that infects cells exclusively through the PSMA receptor, which is overexpressed on prostate cancer cells and tumor neovasculature, method, overview. The construct leads to tumor regression); Homo sapiens [Liu 2009a]

Names used:
- glutamate carboxypeptidase III and glutamate carboxypeptidase II belong to the transferrin receptor/glutamate carboxypeptidase II superfamily; Homo sapiens [Hlouchova 2009]
- altered meristem program1; Arabidopsis thaliana [Shi 2013]
- AMP1; Arabidopsis thaliana [Shi 2013]
- FGCP; Homo sapiens [Lopreato 2008]
- folate hydrolase; Homo sapiens, Mus musculus [Knedlik 2017]
- folate hydrolase 1; Mus musculus [Han 2009]
- FOLH1; Mus musculus, Homo sapiens [Ghosh 2004, Han 2009]
- folylpoly-gamma-glutamate carboxypeptidase II; Homo sapiens [Lopreato 2008]
- GCP II; Homo sapiens, Rattus norvegicus, Mus musculus [Thomas 2006, Long 2005, Tsukamoto 2005, Majer 2006, Sanabria 2004, Ghose 2004, Kozela 2005, Ding 2007, Thomas 2010]
- GCPII; Homo sapiens, Rattus norvegicus, Mus musculus, Procambarus clarkii, Canis lupus familiaris [Rojas 2002, Kozikowski 2004, Ghadge 2003, Mesters 2006, Yamamoto 2004, Bzdega 2004, Urazaev 2005, Zhou 2005, Guilarte 2005, Davis 2005, Barinka 2004, Klusak 2009, Lopreato 2008, Carozzi 2008, Barinka 2008, Guilarte 2008, Han 2009, Hlouchova 2009, Choi 2014, Lee 2013b, Choi 2018, Youn 2015, Novakova 2016a, Navratil 2016, Knedlik 2017]
- GCPII; further papers [Tykvart 2015, Majer 2016, Novakova 2016b, Naushad 2016, Knedlik 2014b, Hicks 2017, Endepols 2018]
- GCPIII; Mus musculus, Homo sapiens, Rattus norvegicus [Bzdega 2004, Zhou 2005, Hlouchova 2009]
- glutamate carboxypeptidase; Homo sapiens [Hillier 2009]
- glutamate carboxypeptidase II; Homo sapiens, Rattus norvegicus, Mus musculus, Canis lupus familiaris [Klusak 2009, Lopreato 2008, Carozzi 2008, Barinka 2008, Guilarte 2008, Han 2009, Hlouchova 2009, Lee 2013b, Choi 2018, Youn 2015, Novakova 2016a, Navratil 2016, Knedlik 2017, Tykvart 2015, Majer 2016, Novakova 2016b, Naushad 2016, Knedlik 2014b, Hicks 2017, Endepols 2018]
- glutamate carboxypeptidase III; Mus musculus, Homo sapiens [Bzdega 2004, Hlouchova 2009]
- GPCPII; Homo sapiens, Rattus norvegicus [Yamamoto 2004]
- N-acetyl-alpha-linked acidic dipeptidase; Rattus norvegicus [Long 2005]
- N-acetyl-alpha-linked acidic dipeptidase I; Homo sapiens [Davis 2005]
- N-acetylaspartylglutamate peptidase; Homo sapiens, Rattus norvegicus [Yamamoto 2004]
- N-acetylated alpha-linked acid dipeptidase; Rattus norvegicus [Thomas 2000]
- N-Acetylated alpha-linked acidic dipeptidase; Homo sapiens, Rattus norvegicus, Mus musculus, Histoplasma capsulatum [Thomas 2006, Ghosh 2004, Sanabria 2004, Barinka 2004, Ding 2007, Maresca 2009, Toyotome 2015]
- N-Acetylated-alpha-linked acidic dipeptidase; Mus musculus [Bzdega 2004]
- N-acetylated-alpha-linked acidic dipeptidase 2; Mus musculus [Bzdega 2004]
- N-acetylated-alpha-linked acidic dipeptidase II; Mus musculus [Bzdega 2004]
- N-Acetylated-alpha-linked-acidic dipeptidase; Rattus norvegicus [Peng 2010, Xi 2010]
- N-acetylated-alpha-linked-acidic-dipeptidase; Mus musculus [Han 2009]
- NAADLADase; Rattus norvegicus [Ajit 2003]
- NAADLADse; Homo sapiens [Marchal 2004]
- NAAG degradation enzyme; Rattus norvegicus [Peng 2010]
- NAAG peptidase; Homo sapiens, Rattus norvegicus, Mus musculus [Yamamoto 2004, Bzdega 2004, Zhong 2005, Zhou 2005]
- NAAG peptidase II; Mus musculus [Bzdega 2004]
- NAAG-hydrolyzing activity; Homo sapiens [Barinka 2004]
- NAALADase; Homo sapiens, Rattus norvegicus, Mus musculus, Histoplasma capsulatum [Rojas 2002, Jackson 2001a, Jackson 2001b, Thomas 2000, Thomas 2006, van der Post 2005, Long 2005, Ghosh 2004, Bzdega 2004, Sanabria 2004, Barinka 2004, Ding 2007, Han 2009, Peng 2010, Hlouchova 2009, Maresca 2009, Xi 2010, Kularatne 2009b, Toyotome 2015]
- Naaladase I; Homo sapiens [Davis 2005]
- NAALADase II; Mus musculus [Bzdega 2004]
- NLD I; Homo sapiens [Davis 2005]
- PMSA; Homo sapiens, Mus musculus [Ghosh 2005, Christiansen 2005, Han 2009]
- prostate specific membrane antigen; Homo sapiens, Mus musculus [Meighan 2003, Marchal 2004, Ghosh 2004, Han 2009, Hlouchova 2009]
- Prostate-specific membrane antigen; Homo sapiens, Mus musculus, Canis lupus familiaris, Macaca mulatta, Macaca fascicularis [Rojas 2002, Thomas 2006, Ghosh 2005, Castelletti 2006, Christiansen 2005, Zhou 2005, Davis 2005, Aggarwal 2006, Liu 2006, Barinka 2004, Guilarte 2008, Liu 2010, Hillier 2009, Regino 2009, Haffner 2009, Maresca 2009, Lapi 2009, Elsaesser-Beile 2009, Rubenstein 2009, Guo 2011, Kularatne 2009a, Kularatne 2009b, Mannweiler 2009, Colombatti 2009, Ananias 2009]
- Prostate-specific membrane antigen; further papers [Liu 2009a, Kuroda 2009, Liu 2009b, Kuang 2010, Navratil 2016, Knedlik 2017]
- prostate-specificmembrane antigen; Homo sapiens [Dharmasiri 2009]
- PSMA; Homo sapiens, Mus musculus, Canis lupus familiaris, Macaca mulatta, Macaca fascicularis [Rodriguez 2001, Meighan 2003, Thomas 2006, Marchal 2004, Castelletti 2006, Ghosh 2004, Zhou 2005, Davis 2005, Aggarwal 2006, Liu 2006, Barinka 2004, Guilarte 2008, Liu 2010, Hillier 2009, Regino 2009, Dharmasiri 2009, Haffner 2009, Maresca 2009, Lapi 2009, Elsaesser-Beile 2009, Rubenstein 2009, Guo 2011, Kularatne 2009a, Kularatne 2009b, Mannweiler 2009]
- PSMA; further papers [Colombatti 2009, Ananias 2009, Liu 2009a, Kuroda 2009, Liu 2009b, Kuang 2010, Navratil 2016, Knedlik 2017]

References:
[Gregorakis 1998] Gregorakis, A.K.; Holmes, E.H.; Murphy, G.P. Prostrate-specific membrane antigen: current and future utility (1998), Semin. Urol. Oncol., 16, 2-12.
[Maraj 1998] Maraj, B.H.; Whelan, P.; Markham, A.F. Prostate-specific membrane antigen (1998), Br. J. Urol., 81, 523-528.
[Rojas 2002] Rojas, C.; Frazier, S.T.; Flanary, J.; Slusher, B.S. Kinetics and inhibition of glutamate carboxypeptidase II using a microplate assay (2002), Anal. Biochem., 310, 50-54.
[Jackson 2001a] Jackson, P.F.; Slusher, B.S. Design of NAALADase inhibitors: a novel neuroprotective strategy (2001), Curr. Med. Chem., 8, 949-957.
[Ajit 2003] Ajit, G.T.; Corse, A.M.; Coccia, C.F.; Bilak, M.M.; Rothstein, J.D.; Slusher, B.S. NAALADase inhibition protects motor neurons against chronic glutamate toxicity (2003), Eur. J. Pharmacol., 471, 177-184.
[Rodriguez 2001] Rodriguez, C.E.; Lu, H.; Martinez, A.R.; Hu, Y.; Brunelle, A.; Berkman, C.E. Inhibition of glutamate carboxypeptidase II by phosphonamidothionate derivatives of glutamic acid (2001), J. Enzyme Inhib., 16, 359-365.
[Kozikowski 2001] Kozikowski, A.P.; Nan, F.; Conti, P.; Zhang, J.; Ramadan, E.; Bzdega, T.; Wroblewska, B.; Neale, J.H.; Pshenichkin, S.; Wroblewski, J.T. Design of remarkably simple, yet potent urea-based inhibitors of glutamate carboxypeptidase II (NAALADase) (2001), J. Med. Chem., 44, 298-301.
[Jackson 2001b] Jackson, P.F.; Tays, K.L.; Maclin, K.M.; Ko, Y.S.; Li, W.; Vitharana, D.; Tsukamoto, T.; Stoermer, D.; Lu, X.C.; Wozniak, K.; Slusher, B.S. Design and pharmacological activity of phosphinic acid based NAALADase inhibitors (2001), J. Med. Chem., 44, 4170-4175.
[Kozikowski 2004] Kozikowski, A.P.; Zhang, J.; Nan, F.; Petukhov, P.A.; Grajkowska, E.; Wroblewski, J.T.; Yamamoto, T.; Bzdega, T.; Wroblewska, B.; Neale, J.H. Synthesis of urea-based inhibitors as active site probes of glutamate carboxypeptidase II: efficacy as analgesic agents (2004), J. Med. Chem., 47, 1729-1738.
[Thomas 2000] Thomas, A.G.; Vornov, J.J.; Olkowski, J.L.; Merion, A.T.; Slusher, B.S. N-Acetylated alpha-linked acidic dipeptidase converts N-acetylaspartylglutamate from a neuroprotectant to a neurotoxin (2000), J. Pharmacol. Exp. Ther., 295, 16-22.
[Meighan 2003] Meighan, M.A.; Dickerson, M.T.; Glinskii, O.; Glinsky, V.V.; Wright, G.L., Jr.; Deutscher, S.L. Recombinant glutamate carboxypeptidase II (prostate specific membrane antigen-PSMA)-cellular localization and bioactivity analyses (2003), J. Protein Chem., 22, 317-326.
[Ghadge 2003] Ghadge, G.D.; Slusher, B.S.; Bodner, A.; Canto, M.D.; Wozniak, K.; Thomas, A.G.; Rojas, C.; Tsukamoto, T.; Majer, P.; Miller, R.J.; Monti, A.L.; Roos, R.P. Glutamate carboxypeptidase II inhibition protects motor neurons from death in familial amyotrophic lateral sclerosis models (2003), Proc. Natl. Acad. Sci. USA, 100, 9554-9559.
[Thomas 2006] Thomas, A.G.; Wozniak, K.M.; Tsukamoto, T.; Calvin, D.; Wu, Y.; Rojas, C.; Vornov, J.; Slusher, B.S. Glutamate carboxypeptidase II (NAALADase) inhibition as a novel therapeutic strategy (2006), Adv. Exp. Med. Biol., 576, 327-37.
[van der Post 2005] van der Post, J.P.; de Visser, S.J.; de Kam, M.L.; Woelfler, M.; Hilt, D.C.; Vornov, J.; Burak, E.S.; Bortey, E.; Slusher, B.S.; Limsakun, T.; Cohen, A.F.; van Gerven, J.M. The central nervous system effects, pharmacokinetics and safety of the NAALADase-inhibitor GPI 5693 (2005), Br. J. Clin. Pharmacol., 60, 128-136.
[Ghosh 2005] Ghosh, A.; Wang, X.; Klein, E.; Heston, W.D. Novel role of prostate-specific membrane antigen in suppressing prostate cancer invasiveness (2005), Cancer Res., 65, 727-731.
[Mesters 2006] Mesters, J.R.; Barinka, C.; Li, W.; Tsukamoto, T.; Majer, P.; Slusher, B.S.; Konvalinka, J.; Hilgenfeld, R. Structure of glutamate carboxypeptidase II, a drug target in neuronal damage and prostate cancer (2006), EMBO J., 25, 1375-1384.
[Yamamoto 2004] Yamamoto, T.; Hirasawa, S.; Wroblewska, B.; Grajkowska, E.; Zhou, J.; Kozikowski, A.; Wroblewski, J.; Neale, J.H. Antinociceptive effects of N-acetylaspartylglutamate (NAAG) peptidase inhibitors ZJ-11, ZJ-17 and ZJ-43 in the rat formalin test and in the rat neuropathic pain model (2004), Eur. J. Neurosci., 20, 483-494.
[Long 2005] Long, J.B.; Yourick, D.L.; Slusher, B.S.; Robinson, M.B.; Meyerhoff, J.L. Inhibition of glutamate carboxypeptidase II (NAALADase) protects against dynorphin A-induced ischemic spinal cord injury in rats (2005), Eur. J. Pharmacol., 508, 115-122.
[Marchal 2004] Marchal, C.; Redondo, M.; Padilla, M.; Caballero, J.; Rodrigo, I.; Garcia, J.; Quian, J.; Boswick, D.G. Expression of prostate specific membrane antigen (PSMA) in prostatic adenocarcinoma and prostatic intraepithelial neoplasia (2004), Histol. Histopathol., 19, 715-718.
[Castelletti 2006] Castelletti, D.; Fracasso, G.; Alfalah, M.; Cingarlini, S.; Colombatti, M.; Naim, H.Y. Apical transport and folding of prostate-specific membrane antigen occurs independent of glycan processing (2006), J. Biol. Chem., 281, 3505-3512.
[Ghosh 2004] Ghosh, A.; Heston, W.D. Tumor target prostate specific membrane antigen (PSMA) and its regulation in prostate cancer (2004), J. Cell. Biochem., 91, 528-539.
[Tsukamoto 2005] Tsukamoto, T.; Majer, P.; Vitharana, D.; Ni, C.; Hin, B.; Lu, X.C.; Thomas, A.G.; Wozniak, K.M.; Calvin, D.C.; Wu, Y.; Slusher, B.S.; Scarpetti, D.; Bonneville, G.W. Enantiospecificity of glutamate carboxypeptidase II inhibition (2005), J. Med. Chem., 48, 2319-2324.
[Majer 2006] Majer, P.; Hin, B.; Stoermer, D.; Adams, J.; Xu, W.; Duvall, B.R.; Delahanty, G.; Liu, Q.; Stathis, M.J.; Wozniak, K.M.; Slusher, B.S.; Tsukamoto, T. Structural optimization of thiol-based inhibitors of glutamate carboxypeptidase II by modification of the P1 side chain (2006), J. Med. Chem., 49, 2876-2885.
[Bzdega 2004] Bzdega, T.; Crowe, S.L.; Ramadan, E.R.; Sciarretta, K.H.; Olszewski, R.T.; Ojeifo, O.A.; Rafalski, V.A.; Wroblewska, B.; Neale, J.H. The cloning and characterization of a second brain enzyme with NAAG peptidase activity (2004), J. Neurochem., 89, 627-635.
[Urazaev 2005] Urazaev, A.K.; Grossfeld, R.M.; Lieberman, E.M. Regulation of glutamate carboxypeptidase II hydrolysis of N-acetylaspartylglutamate (NAAG) in crayfish nervous tissue is mediated by glial glutamate and acetylcholine receptors (2005), J. Neurochem., 93, 605-610.
[Sanabria 2004] Sanabria, E.R.; Wozniak, K.M.; Slusher, B.S.; Keller, A. GCP II (NAALADase) inhibition suppresses mossy fiber-CA3 synaptic neurotransmission by a presynaptic mechanism (2004), J. Neurophysiol., 91, 182-193.
[Zhong 2005] Zhong, C.; Zhao, X.; Sarva, J.; Kozikowski, A.; Neale, J.H.; Lyeth, B.G. NAAG peptidase inhibitor reduces acute neuronal degeneration and astrocyte damage following lateral fluid percussion TBI in rats (2005), J. Neurotrauma, 22, 266-276.
[Christiansen 2005] Christiansen, J.J.; Rajasekaran, S.A.; Inge, L.; Cheng, L.; Anilkumar, G.; Bander, N.H.; Rajasekaran, A.K. N-glycosylation and microtubule integrity are involved in apical targeting of prostate-specific membrane antigen: implications for immunotherapy (2005), Mol. Cancer Ther., 4, 704-714.
[Zhou 2005] Zhou, J.; Neale, J.H.; Pomper, M.G.; Kozikowski, A.P. NAAG peptidase inhibitors and their potential for diagnosis and therapy (2005), Nat. Rev. Drug Discov., 4, 1015-1026.
[Ghose 2004] Ghose, S.; Weickert, C.S.; Colvin, S.M.; Coyle, J.T.; Herman, M.M.; Hyde, T.M.; Kleinman, J.E. Glutamate carboxypeptidase II gene expression in the human frontal and temporal lobe in schizophrenia (2004), Neuropsychopharmacology, 29, 117-125.
[Guilarte 2005] Guilarte, T.R.; McGlothan, J.L.; Foss, C.A.; Zhou, J.; Heston, W.D.; Kozikowski, A.P.; Pomper, M.G. Glutamate carboxypeptidase II levels in rodent brain using [125I]DCIT quantitative autoradiography (2005), Neurosci. Lett., 387, 141-144.
[Davis 2005] Davis, M.I.; Bennett, M.J.; Thomas, L.M.; Bjorkman, P.J. Crystal structure of prostate-specific membrane antigen, a tumor marker and peptidase (2005), Proc. Natl. Acad. Sci. USA, 102, 5981-5986.
[Aggarwal 2006] Aggarwal, S.; Ricklis, R.M.; Williams, S.A.; Denmeade, S.R. Comparative study of PSMA expression in the prostate of mouse, dog, monkey, and human (2006), Prostate, 66, 903-910.
[Liu 2006] Liu, T.; Toriyabe, Y.; Berkman, C.E. Purification of prostate-specific membrane antigen using conformational epitope-specific antibody-affinity chromatography (2006), Protein Expr. Purif., 49, 251-255.
[Barinka 2004] Barinka, C.; Sacha, P.; Sklenar, J.; Man, P.; Bezouska, K.; Slusher, B.S.; Konvalinka, J. Identification of the N-glycosylation sites on glutamate carboxypeptidase II necessary for proteolytic activity (2004), Protein Sci., 13, 1627-1635.
[Kozela 2005] Kozela, E.; Wrobel, M.; Kos, T.; Wojcikowski, J.; Daniel, W.A.; Wozniak, K.M.; Slusher, B.S.; Popik, P. 2-MPPA, a selective glutamate carboxypeptidase II inhibitor, attenuates morphine tolerance but not dependence in C57/Bl mice (2005), Psychopharmacology, 183, 275-284.
[Ding 2007] Ding, P.; Helquist, P.; Miller, M.J. Design, synthesis and pharmacological activity of novel enantiomerically pure phosphonic acid-based NAALADase inhibitors (2007), Org. Biomol. Chem., 5, 826-831.
[Klusak 2009] Klusak, V.; Barinka, C.; Plechanovova, A.; Mlcochova, P.; Konvalinka, J.; Rulisek, L.; Lubkowski, J. Reaction mechanism of glutamate carboxypeptidase II revealed by mutagenesis, X-ray crystallography, and computational methods (2009), Biochemistry, 48, 4126-4138.
[Lopreato 2008] Lopreato, F.R.; Stabler, S.P.; Carvalho, F.R.; Hirata, R.D.; Hirata, M.H.; Robi, D.L.; Sampaio-Neto, L.F.; Allen, R.H.; Guerra-Shinohara, E.M. Relationships between gene polymorphisms of folate-related proteins and vitamins and metabolites in pregnant women and neonates (2008), Clin. Chim. Acta, 398, 134-139.
[Carozzi 2008] Carozzi, V.A.; Canta, A.; Oggioni, N.; Ceresa, C.; Marmiroli, P.; Konvalinka, J.; Zoia, C.; Bossi, M.; Ferrarese, C.; Tredici, G.; Cavaletti, G. Expression and distribution of high affinity glutamate transporters GLT1, GLAST, EAAC1 and of GCPII in the rat peripheral nervous system (2008), J. Anat., 213, 539-546.
[Barinka 2008] Barinka, C.; Byun, Y.; Dusich, C.L.; Banerjee, S.R.; Chen, Y.; Castanares, M.; Kozikowski, A.P.; Mease, R.C.; Pomper, M.G.; Lubkowski, J. Interactions between human glutamate carboxypeptidase II and urea-based inhibitors: structural characterization (2008), J. Med. Chem., 51, 7737-7743.
[Guilarte 2008] Guilarte, T.R.; Hammoud, D.A.; McGlothan, J.L.; Caffo, B.S.; Foss, C.A.; Kozikowski, A.P.; Pomper, M.G. Dysregulation of glutamate carboxypeptidase II in psychiatric disease (2008), Schizophr. Res., 99, 324-332.
[Han 2009] Han, L.; Picker, J.D.; Schaevitz, L.R.; Tsai, G.; Feng, J.; Jiang, Z.; Chu, H.C.; Basu, A.C.; Berger-Sweeney, J.; Coyle, J.T. Phenotypic characterization of mice heterozygous for a null mutation of glutamate carboxypeptidase II (2009), Synapse, 63, 625-635.
[Thomas 2010] Thomas, A.G.; Rojas, C.J.; Hill, J.R.; Shaw, M.; Slusher, B.S. Bioanalysis of N-acetyl-aspartyl-glutamate as a marker of glutamate carboxypeptidase II inhibition (2010), Anal. Biochem., 404, 94-96.
[Liu 2010] Liu, T.; Wu, L.Y.; Berkman, C.E. Prostate-specific membrane antigen-targeted photodynamic therapy induces rapid cytoskeletal disruption (2010), Cancer Lett., 296, 106-112.
[Hillier 2009] Hillier, S.M.; Maresca, K.P.; Femia, F.J.; Marquis, J.C.; Foss, C.A.; Nguyen, N.; Zimmerman, C.N.; Barrett, J.A.; Eckelman, W.C.; Pomper, M.G.; Joyal, J.L.; Babich, J.W. Preclinical evaluation of novel glutamate-urea-lysine analogues that target prostate-specific membrane antigen as molecular imaging pharmaceuticals for prostate cancer (2009), Cancer Res., 69, 6932-6940.
[Regino 2009] Regino, C.A.; Wong, K.J.; Milenic, D.E.; Holmes, E.H.; Garmestani, K.; Choyke, P.L.; Brechbiel, M.W. Preclinical evaluation of a monoclonal antibody (3C6) specific for prostate-specific membrane antigen (2009), Curr. Radiopharm., 2, 9-17.
[Dharmasiri 2009] Dharmasiri, U.; Balamurugan, S.; Adams, A.A.; Okagbare, P.I.; Obubuafo, A.; Soper, S.A. Highly efficient capture and enumeration of low abundance prostate cancer cells using prostate-specific membrane antigen aptamers immobilized to a polymeric microfluidic device (2009), Electrophoresis, 30, 3289-3300.
[Peng 2010] Peng, X.Q.; Li, J.; Gardner, E.L.; Ashby, C.R.; Thomas, A.; Wozniak, K.; Slusher, B.S.; Xi, Z.X. Oral administration of the NAALADase inhibitor GPI-5693 attenuates cocaine-induced reinstatement of drug-seeking behavior in rats (2010), Eur. J. Pharmacol., 627, 156-161.
[Hlouchova 2009] Hlouchova, K.; Barinka, C.; Konvalinka, J.; Lubkowski, J. Structural insight into the evolutionary and pharmacologic homology of glutamate carboxypeptidases II and III (2009), FEBS J., 276, 4448-4462.
[Haffner 2009] Haffner, M.C.; Kronberger, I.E.; Ross, J.S.; Sheehan, C.E.; Zitt, M.; Muehlmann, G.; Ofner, D.; Zelger, B.; Ensinger, C.; Yang, X.J.; Geley, S.; Margreiter, R.; Bander, N.H. Prostate-specific membrane antigen expression in the neovasculature of gastric and colorectal cancers (2009), Hum. Pathol., 40, 1754-1761.
[Maresca 2009] Maresca, K.; Hillier, S.; Femia, F.; Keith, D.; Barone, C.; Joyal, J.; Zimmerman, C.; Kozikowski, A.; Barrett, J.; Eckelman, W.; Babich, J. A series of halogenated heterodimeric inhibitors of prostate specific membrane antigen (PSMA) as radiolabeled probes for targeting prostate cancer (2009), J. Med. Chem., 52, 347-357.
[Xi 2010] Xi, Z.X.; Li, X.; Peng, X.Q.; Li, J.; Chun, L.; Gardner, E.L.; Thomas, A.G.; Slusher, B.S.; Ashby, C.R. Inhibition of NAALADase by 2-PMPA attenuates cocaine-induced relapse in rats: a NAAG-mGluR2/3-mediated mechanism (2010), J. Neurochem., 112, 564-576.
[Lapi 2009] Lapi, S.E.; Wahnishe, H.; Pham, D.; Wu, L.Y.; Nedrow-Byers, J.R.; Liu, T.; Vejdani, K.; VanBrocklin, H.F.; Berkman, C.E.; Jones, E.F. Assessment of an 18F-labeled phosphoramidate peptidomimetic as a new prostate-specific membrane antigen-targeted imaging agent for prostate cancer (2009), J. Nucl. Med., 50, 2042-2048.
[Elsaesser-Beile 2009] Elsaesser-Beile, U.; Reischl, G.; Wiehr, S.; Buehler, P.; Wolf, P.; Alt, K.; Shively, J.; Judenhofer, M.S.; Machulla, H.J.; Pichler, B.J. PET imaging of prostate cancer xenografts with a highly specific antibody against the prostate-specific membrane antigen (2009), J. Nucl. Med., 50, 606-611.
[Rubenstein 2009] Rubenstein, M.; Hollowell, C.M.; Guinan, P. Increased prostate-specific membrane antigen expression in LNCaP cells following treatment with bispecific antisense oligonucleotides directed against bcl-2 and EGFR (2009), Med. Oncol., 27, 1212-1218.
[Guo 2011] Guo, Z.; Huang, H.; Zeng, L.; Du, T.; Xu, K.; Lin,T.; Jiang, C.; Dong, W.; Cao, Y.; Chen, J.; Zhong, W.; Huang, J. Lentivirus-mediated RNAi knockdown of prostate-specific membrane antigen suppresses growth, reduces migration ability and the invasiveness of prostate cancer cells (2011), Med. Oncol., 28, 878-887.
[Kularatne 2009a] Kularatne, S.A.; Wang, K.; Santhapuram, H.K.; Low, P.S. Prostate-specific membrane antigen targeted imaging and therapy of prostate cancer using a PSMA inhibitor as a homing ligand (2009), Mol. Pharm., 6, 780-789.
[Kularatne 2009b] Kularatne, S.A.; Zhou, Z.; Yang, J.; Post, C.B.; Low, P.S. Design, synthesis, and preclinical evaluation of prostate-specific membrane antigen targeted (99m)Tc-radioimaging agents (2009), Mol. Pharm., 6, 790-800.
[Mannweiler 2009] Mannweiler, S.; Amersdorfer, P.; Trajanoski, S.; Terrett, J.; King, D.; Mehes, G. Heterogeneity of prostate-specific membrane antigen (PSMA) expression in prostate carcinoma with distant metastasis (2009), Pathol. Oncol. Res., 15, 167-172.
[Colombatti 2009] Colombatti, M.; Grasso, S.; Porzia, A.; Fracasso, G.; Scupoli, M.T.; Cingarlini, S.; Poffe, O.; Naim, H.Y.; Heine, M.; Tridente, G.; Mainiero, F.; Ramarli, D. The prostate specific membrane antigen regulates the expression of IL-6 and CCL5 in prostate tumour cells by activating the MAPK pathways (2009), PLoS ONE, 4, e4608.
[Ananias 2009] Ananias, H.J.; van den Heuvel, M.C.; Helfrich, W.; de Jong, I.J. Expression of the gastrin-releasing peptide receptor, the prostate stem cell antigen and the prostate-specific membrane antigen in lymph node and bone metastases of prostate cancer (2009), Prostate, 69, 1101-1108.
[Liu 2009a] Liu, C.; Hasegawa, K.; Russell, S.J.; Sadelain, M.; Peng, K.W. Prostate-specific membrane antigen retargeted measles virotherapy for the treatment of prostate cancer (2009), Prostate, 69, 1128-1141.
[Kuroda 2009] Kuroda, K.; Liu, H.; Kim, S.; Guo, M.; Navarro, V.; Bander, N.H. Docetaxel down-regulates the expression of androgen receptor and prostate-specific antigen but not prostate-specific membrane antigen in prostate cancer cell lines: implications for PSA surrogacy (2009), Prostate, 69, 1579-1585.
[Liu 2009b] Liu, T.; Wu, L.Y.; Choi, J.K.; Berkman, C.E. In vitro targeted photodynamic therapy with a pyropheophorbide - a conjugated inhibitor of prostate-specific membrane antigen (2009), Prostate, 69, 585-594.
[Kuang 2010] Kuang, Y.; Zhu, H.; Weng, X.; Liu, X.; Chen, Z.; Chen, H.; Jiang, B.; Zheng, Y. Antitumor immune response induced by DNA vaccine encoding human prostate-specific membrane antigen and mouse 4-1BBL (2010), Urology, 76, 510e1-510e6.
[Choi 2014] Choi, J.; Kim, J.; Jo, S. Acetylation regulates the stability of glutamate carboxypeptidase II protein in human astrocytes (2014), Biochem. Biophys. Res. Commun., 450, 372-377.
[Toyotome 2015] Toyotome, T.; Watanabe, A.; Ochiai, E.; Kamei, K. N-acetylated alpha-linked acidic dipeptidase is identified as an antigen of Histoplasma capsulatum (2015), Biochem. Biophys. Res. Commun., 458, 483-487.
[Shi 2013] Shi, Y.; Wang, Z.; Meng, P.; Tian, S.; Zhang, X.; Yang, S. The glutamate carboxypeptidase AMP1 mediates abscisic acid and abiotic stress responses in Arabidopsis (2013), New Phytol., 199, 135-150.
[Knedlik 2014a] Knedlik, T.; Navratil, V.; Vik, V.; Pacik, D.; Sacha, P.; Konvalinka, J. Detection and quantitation of glutamate carboxypeptidase II in human blood (2014), Prostate, 74, 768-780.
[Lee 2013b] Lee, S.K.; Kim, H.; Cheong, Y.H.; Kim, M.J.; Jo, S.A.; Youn, H.S.; Park, S.I. S1 pocket of glutamate carboxypeptidase II a new binding site for amyloid-beta degradation (2013), Biochem. Biophys. Res. Commun., 438, 765-771 .
[Choi 2018] Choi, J.Y.; Ko, J.H.; Jo, S.A. HDAC1 regulates the stability of glutamate carboxypeptidase II protein by modulating acetylation status of lysine 479 residue (2018), Biochem. Biophys. Res. Commun., 497, 416-423 .
[Youn 2015] Youn, S.; Kim, K.; Ptacek, J.; Ok, K.; Novakova, Z.; Kim, Y.; Koo, J.; Barinka, C.; Byun, Y. Carborane-containing urea-based inhibitors of glutamate carboxypeptidase II Synthesis and structural characterization (2015), Bioorg. Med. Chem. Lett., 25, 5232-5236 .
[Novakova 2016a] Novakova, Z.; Cerny, J.; Choy, C.J.; Nedrow, J.R.; Choi, J.K.; Lubkowski, J.; Berkman, C.E.; Barinka, C. Design of composite inhibitors targeting glutamate carboxypeptidase II the importance of effector functionalities (2016), FEBS J., 283, 130-143 .
[Navratil 2016] Navratil, M.; Tykvart, J.; Schimer, J.; Pachl, P.; Navratil, V.; Rokob, T.; Hlouchova, K.; Rulisek, L.; Konvalinka, J. Comparison of human glutamate carboxypeptidases II and III reveals their divergent substrate specificities (2016), FEBS J., 283, 2528-2545 .
[Knedlik 2017] Knedlik, T.; Vorlova, B.; Navratil, V.; Tykvart, J.; Sedlak, F.; Vaculin, S.; Franek, M.; Sacha, P.; Konvalinka, J. Mouse glutamate carboxypeptidase II (GCPII) has a similar enzyme activity and inhibition profile but a different tissue distribution to human GCPII (2017), FEBS Open Bio, 7, 1362-1378 .
[Tykvart 2015] Tykvart, J.; Schimer, J.; Jankarik, A.; Barinkova, J.; Navratil, V.; Starkova, J.; Sramkova, K.; Konvalinka, J.; Majer, P.; Sacha, P. Design of highly potent urea-based, exosite-binding inhibitors selective for glutamate carboxypeptidase II (2015), J. Med. Chem., 58, 4357-4363 .
[Majer 2016] Majer, P.; Jankarik, A.; Krecmerova, M.; Tichy, T.; Tenora, L.; Wozniak, K.; Wu, Y.; Pommier, E.; Ferraris, D.; Rais, R.; Slusher, B. Discovery of orally available prodrugs of the glutamate carboxypeptidase II (GCPII) inhibitor 2-phosphonomethylpentanedioic acid (2-PMPA) (2016), J. Med. Chem., 59, 2810-2819 .
[Novakova 2016b] Novakova, Z.; Wozniak, K.; Jancarik, A.; Rais, R.; Wu, Y.; Pavlicek, J.; Ferraris, D.; Havlinova, B.; Ptacek, J.; Vavra, J.; Hin, N.; Rojas, C.; Majer, P.; Slusher, B.S.; Tsukamoto, T.; Barinka, C. Unprecedented binding mode of hydroxamate-based inhibitors of glutamate carboxypeptidase II structural characterization and biological activity (2016), J. Med. Chem., 59, 4539-4550 .
[Naushad 2016] Naushad, S.M.; Janaki Ramaiah, M.; Stanley, B.A.; Prasanna Lakshmi, S.; Vishnu Priya, J.; Hussain, T.; Alrokayan, S.A.; Kutala, V.K. In silico approaches to identify the potential inhibitors of glutamate carboxypeptidase II (GCPII) for neuroprotection (2016), J. Theor. Biol., 406, 137-142 .
[Knedlik 2014b] Knedlik, T.; Nayvratil, V.; Vik, V.; Pacik, D.; Sacha, P.; Konvalinka, J. Detection and quantitation of glutamate carboxypeptidase II in human blood (2014), Prostate, 74, 768-780 .
[Hicks 2017] Hicks, C.; Gregg, R.A.; Nayak, S.U.; Cannella, L.A.; Schena, G.J.; Tallarida, C.S.; Reitz, A.B.; Smith, G.R.; Rawls, S.M. Glutamate carboxypeptidase II (GCPII) inhibitor 2-PMPA reduces rewarding effects of the synthetic cathinone MDPV in rats a role for N-acetylaspartylglutamate (NAAG) (2017), Psychopharmacology, 234, 1671-1681 .
[Endepols 2018] Endepols, H.; Mottaghy, F.M.; Simsekyilmaz, S.; Bucerius, J.; Vogt, F.; Winz, O.; Richarz, R.; Krapf, P.; Neumaier, B.; Zlatopolskiy, B.D.; Morgenroth, A. In vivo molecular imaging of glutamate carboxypeptidase II expression in re-endothelialisation after Percutaneous balloon denudation in a rat model (2018), Sci. Rep., 8, 7411 .